Curated chemical-gene interactions, Comparative Toxicogenomics Database
Organism: Mus musculus

The compound results in increased expression of mRNA:
- Casp8, Casp9, Cdkn1a, Mdm2 (PMID 27350017)

The compound results in increased activity of protein:
- Casp3, Casp8, Casp9 (PMID 27350017)

The compound results in increased expression of protein:
- Cdkn1a, Cdkn1b, Trp53 (PMID 27350017)

The compound results in decreased expression of protein:
- Mdm2 (PMID 27350017)
- Vegfa (PMID 29278686)

The compound results in decreased expression of mRNA:
- Casp3 (PMID 27350017)

Effects on cell and tissue processes:
- the compound results in decreased angiogenesis, in Cell Line, Tumor (PMID 29278686)
- the compound results in increased apoptotic process, in Cell Line, Tumor (PMID 27350017)
- the compound results in decreased cell population proliferation, in Cell Line, Tumor (PMID 27350017, 29278686)
- the compound results in increased cellular response to DNA damage stimulus, in Cell Line, Tumor (PMID 27350017)
- the compound results in increased negative regulation of mitotic cell cycle, in Cell Line, Tumor (PMID 27350017)
- the compound results in increased pilomotor reflex (PMID 29278686)

Compound: LQFM030 (MeSH C000618691)
